SynGO synapse annotation of YWHAZ
Organism: Homo sapiens
Type: Gene Ontology causal activity model
Rationale: "Interestingly expression of YFP-14-3-3z in hippocampal neurons had a dramatic effect on spine formation. 14-3-3z-overexpressing neurons presented a particularly high number of mature spines with mushroom-like heads, covering in some cases the entire dendrite (Fig. 6, B, E, and F). The presence of 14-3-3z increased the density of mature spines by 40% compared with control YFP-transfected neurons (Fig. 6F)." "Co-transfection of 14-3-3z with PIX did not change the total number of protrusions in the dendrites (Fig. 6E) but increased significantly the number of protrusions with heads in comparison to PIX alone (see arrows in Fig. 6D and quantification in Fig. 6, E and F) suggesting that 14-3-3 is a potent spine maturation regulator. The protrusions in the double 14-3-3z- and PIX-transfected neurons had mature heads independent of the length of the protrusion.". Experimental description: Experimental procedures: "For hippocampal neuron cultures, hippocampi from embryonic day 18 Sprague-Dawley rats were separated from diencepphalic structures and digested with 0.25% trypsin (Invitrogen) for 20 min at 37 °C with gentle shaking." 24/01/2018 Pim - Overexpressed protein is of human species: "14-3-3ζ, IMAGE:2988020"

Annotated activities:
1. activity of YWHAZ [cell-based assay, over expression analysis, wide-field fluorescence microscopy: PMID 16959763]
   part of: regulation of synapse maturation (occurs in glutamatergic synapse (part of hippocampal formation)) [PMID 16959763]

Gene products: YWHAZ